# 5-Hydroxymethylcytosine in DNA
KEGG compound C21031
Also called: DNA 5-hydroxymethylcytosine

Properties:
* Formula: C10H16N3O8P(C5H8O5PR)n(C5H8O5PR)n

Reactions:
* 2'-Deoxy-5-hydroxymethylcytidine-5'-triphosphate <=> 5-Hydroxymethylcytosine in DNA (R11029, EC 2.7.7.7)
* 5-Methylcytosine in DNA + 2-Oxoglutarate + Oxygen <=> 5-Hydroxymethylcytosine in DNA + Succinate + CO2 (R11030, EC 1.14.11.80, 1.14.11.-)
* 5-Hydroxymethylcytosine in DNA + 2-Oxoglutarate + Oxygen <=> 5-Formylcytosine in DNA + Succinate + CO2 + H2O (R13108, EC 1.14.11.80)

Comment:
* Generic compound in reaction hierarchy

Cross-references:
* PubChem: 254816256
